MNXR181145: alcohol dehydrogenase [NAD(P)+]

Reaction: NADH + decanal = (1R,2R,4S)-isodihydrocarveol + NAD(+)
Not balanced or not checked.
Compounds:
- NADH (MNXM10; chebi:57945), C21H27N7O14P2, charge -2, SMILES NC(=O)C1=CN([C@@H]2O[C@H](COP(=O)([O-])OP(=O)([O-])OC[C@H]3O[C@@H](N4C=NC5=C4N=CN=C5N)[C@H](O)[C@@H]3O)[C@@H](O)[C@H]2O)C=CC1
- decanal (MNXM7260; chebi:31457), C10H20O, charge 0, SMILES CCCCCCCCCC=O
- (1R,2R,4S)-isodihydrocarveol (MNXM4903; chebi:150), C10H18O, charge 0, SMILES C=C(C)[C@H]1CC[C@@H](C)[C@H](O)C1
- NAD(+) (MNXM8; chebi:57540), C21H26N7O14P2, charge -1, SMILES NC(=O)C1=CC=C[N+]([C@@H]2O[C@H](COP(=O)([O-])OP(=O)([O-])OC[C@H]3O[C@@H](N4C=NC5=C4N=CN=C5N)[C@H](O)[C@@H]3O)[C@@H](O)[C@H]2O)=C1
EC numbers: 1.1.1.71 (alcohol dehydrogenase [NAD(P)(+)])

The same reaction in each source database:
- ModelSEED rxn35809 (alcohol dehydrogenase [NAD(P)+]; ALCOHOL-DEHYDROGENASE-NADP+-RXN.c.metaexp.CPD-10032_CPD-8490_NAD_NADH; alcohol dehydrogenase [NAD(P)]; alcohol:NAD(P)+ oxidoreductase; aldehyde reductase (NADPH/NADH); retinal reductase): NAD + 3 H+ + (1R,2R,4S)-Iso-dihydrocarveol = NADH + Decanal
